Fe(III)-[cytochrome b5] (cpd41999) in ModelSEED biochemistry

Formed in:
- O2 + 2 H+ + CMP-N-acetylneuraminate + 2 Fe(II)-[cytochrome b5] <=> H2O + CMP-NeuNGc + 2 Fe(III)-[cytochrome b5] (rxn49035)
- O2 + 2 H+ + strcoa + 2 Fe(II)-[cytochrome b5] <=> 2 H2O + Oleoyl-CoA + 2 Fe(III)-[cytochrome b5] (rxn49297)
- O2 + 2 H+ + 1-(1,2-saturated alkyl)-2-acyl-sn-glycero-3-phosphoethanolamine + 2 Fe(II)-[cytochrome b5] <=> 2 H2O + 1-O-(1Z-alkenyl)-2-acyl-sn-glycero-3-phosphoethanolamine + 2 Fe(III)-[cytochrome b5] (rxn49517)
- O2 + 2 H+ + an 11,12-saturated fatty acyl-CoA + 2 Fe(II)-[cytochrome b5] <=> 2 H2O + Cis-Delta-11-acyl-CoAs + 2 Fe(III)-[cytochrome b5] (rxn49712)
- O2 + 2 H+ + Oleoyl-CoA + 2 Fe(II)-[cytochrome b5] <=> 2 H2O + Linoleoyl-CoA + 2 Fe(III)-[cytochrome b5] (rxn49713)
- O2 + 2 H+ + Sphinganine + 2 Fe(II)-[cytochrome b5] <=> H2O + Phytosphingosine + 2 Fe(III)-[cytochrome b5] (rxn50200)
- O2 + 2 H+ + Cer(d18:0/26:0) + 2 Fe(II)-[cytochrome b5] <=> H2O + N-hexacosanoyl-4-hydroxysphinganine + 2 Fe(III)-[cytochrome b5] (rxn50214)
- O2 + 2 H+ + N-hexacosanoyl-4-hydroxysphinganine + 2 Fe(II)-[cytochrome b5] <=> H2O + N-(2-hydroxyhexacosanyl)-(4R)-hydroxysphinganine + 2 Fe(III)-[cytochrome b5] (rxn50219)
- O2 + 2 H+ + Cer(d18:0/24:0) + 2 Fe(II)-[cytochrome b5] <=> H2O + N-tetracosanoyl-4-hydroxysphinganine + 2 Fe(III)-[cytochrome b5] (rxn50223)
- O2 + 2 H+ + 1,3-eicosanediol, 2-amino- + 2 Fe(II)-[cytochrome b5] <=> H2O + (4R)-hydroxyeicosasphinganine + 2 Fe(III)-[cytochrome b5] (rxn50225)
- O2 + 2 H+ + Arachidonyl-CoA + 2 Fe(II)-[cytochrome b5] <=> 2 H2O + (5Z,8Z,11Z,14Z,17Z)-Icosapentaenoyl-CoA + 2 Fe(III)-[cytochrome b5] (rxn50558)
- O2 + 2 H+ + 8,11,14-Icosatrienoyl-CoA + 2 Fe(II)-[cytochrome b5] <=> 2 H2O + (8Z,11Z,14Z,17Z)-Icosatetraenoyl-CoA + 2 Fe(III)-[cytochrome b5] (rxn50562)
- O2 + 2 H+ + Palmitoyl-CoA + 2 Fe(II)-[cytochrome b5] <=> 2 H2O + 16:1-delta9-CoA + 2 Fe(III)-[cytochrome b5] (rxn50574)
- O2 + 2 H+ + (11E)-octadecenoyl-CoA + 2 Fe(II)-[cytochrome b5] <=> 2 H2O + 9-cis, 11-trans-octadecadienoyl-CoA + 2 Fe(III)-[cytochrome b5] (rxn50575)
- O2 + 2 H+ + Myristoyl-CoA + 2 Fe(II)-[cytochrome b5] <=> 2 H2O + (9Z)-tetradecenoyl-CoA + 2 Fe(III)-[cytochrome b5] (rxn50576)
- O2 + 2 H+ + heptadecanoyl-CoA + 2 Fe(II)-[cytochrome b5] <=> 2 H2O + (9Z)-heptadecenoyl-CoA + 2 Fe(III)-[cytochrome b5] (rxn50579)
- O2 + 2 H+ + pentadecanoyl-CoA + 2 Fe(II)-[cytochrome b5] <=> 2 H2O + (9Z)-pentadecenoyl-CoA + 2 Fe(III)-[cytochrome b5] (rxn50580)
- O2 + 2 H+ + (9Z,12Z,15Z,18Z,21Z)-Tetracosaheptaenoyl-CoA + 2 Fe(II)-[cytochrome b5] <=> 2 H2O + (6Z,9Z,12Z,15Z,18Z,21Z)-Tetracosahexaenoyl-CoA + 2 Fe(III)-[cytochrome b5] (rxn50587)
- O2 + 2 H+ + Palmitoyl-CoA + 2 Fe(II)-[cytochrome b5] <=> 2 H2O + (6Z)-hexadec-6-enoyl-CoA + 2 Fe(III)-[cytochrome b5] (rxn50593)
- O2 + 2 H+ + Alpha-linolenoyl-groups + 2 Fe(II)-[cytochrome b5] <=> 2 H2O + Coniferonoyl-Lipid + 2 Fe(III)-[cytochrome b5] (rxn50746)
- O2 + 2 H+ + Oleoyl-groups + 2 Fe(II)-[cytochrome b5] <=> 2 H2O + CPD-17285 + 2 Fe(III)-[cytochrome b5] (rxn50748)
- O2 + 2 H+ + Palmitate + 2 Fe(II)-[cytochrome b5] <=> H2O + (R)-2-hydroxyhexadecanoate + 2 Fe(III)-[cytochrome b5] (rxn50830)
- O2 + 2 H+ + tetracosanoate + 2 Fe(II)-[cytochrome b5] <=> H2O + (R)-2-hydroxytetracosanoate + 2 Fe(III)-[cytochrome b5] (rxn50832)
- O2 + 2 H+ + Haloacetate + 2 Fe(II)-[cytochrome b5] <=> H2O + (R)-2-Hydroxyacid + 2 Fe(III)-[cytochrome b5] (rxn50894)
- O2 + 2 H+ + (11Z,14Z)-Icosadienoyl-CoA + 2 Fe(II)-[cytochrome b5] <=> 2 H2O + 8,11,14-Icosatrienoyl-CoA + 2 Fe(III)-[cytochrome b5] (rxn51012)
- O2 + 2 H+ + (11Z,14Z,17Z)-Icosatrienoyl-CoA + 2 Fe(II)-[cytochrome b5] <=> 2 H2O + (8Z,11Z,14Z,17Z)-Icosatetraenoyl-CoA + 2 Fe(III)-[cytochrome b5] (rxn51013)
- O2 + 2 H+ + ocdca + 2 Fe(II)-[cytochrome b5] <=> H2O + (R)-2-Hydroxystearate + 2 Fe(III)-[cytochrome b5] (rxn51070)
- O2 + 2 H+ + Docosanoate + 2 Fe(II)-[cytochrome b5] <=> H2O + 2-hydroxy behenic + 2 Fe(III)-[cytochrome b5] (rxn51071)
- O2 + 2 H+ + Arachidic acid + 2 Fe(II)-[cytochrome b5] <=> H2O + 2-hydroxy-eicosanoate + 2 Fe(III)-[cytochrome b5] (rxn51072)
- O2 + 2 H+ + Haloacetate + 2 Fe(II)-[cytochrome b5] <=> H2O + 2-Hydroxy carboxylate + 2 Fe(III)-[cytochrome b5] (rxn51101)
- O2 + 2 H+ + (7Z,10Z,13Z,16Z)-Docosatetraenoyl-CoA + 2 Fe(II)-[cytochrome b5] <=> 2 H2O + (7Z,10Z,13Z,16Z,19Z)-Docosapentaenoyl-CoA + 2 Fe(III)-[cytochrome b5] (rxn51171)
- O2 + 2 H+ + (9Z)-tetradecenoyl-CoA + 2 Fe(II)-[cytochrome b5] <=> 2 H2O + (9Z,12Z)-tetradecadienoyl-CoA + 2 Fe(III)-[cytochrome b5] (rxn51497)
- O2 + 2 H+ + gamma-Linolenoyl-CoA + 2 Fe(II)-[cytochrome b5] <=> 2 H2O + Stearidonoyl-CoA + 2 Fe(III)-[cytochrome b5] (rxn51498)
- O2 + 2 H+ + (9Z)-pentadecenoyl-CoA + 2 Fe(II)-[cytochrome b5] <=> 2 H2O + (9Z,12Z)-pentadecadienoyl-CoA + 2 Fe(III)-[cytochrome b5] (rxn51500)
- O2 + 2 H+ + (9Z)-heptadecenoyl-CoA + 2 Fe(II)-[cytochrome b5] <=> 2 H2O + (9Z,12Z)-heptadecadienoyl-CoA + 2 Fe(III)-[cytochrome b5] (rxn51501)
- O2 + 2 H+ + N-octanoylsphinganine + 2 Fe(II)-[cytochrome b5] <=> H2O + N-octanoyl-4-hydroxysphinganine + 2 Fe(III)-[cytochrome b5] (rxn51657)
- O2 + 2 H+ + 16:1-delta9-CoA + 2 Fe(II)-[cytochrome b5] <=> 2 H2O + 16:2-delta9,12-CoA + 2 Fe(III)-[cytochrome b5] (rxn52022)
- O2 + 2 H+ + Icosanoyl-CoA + 2 Fe(II)-[cytochrome b5] <=> 2 H2O + delta5-eicosenoyl-CoA + 2 Fe(III)-[cytochrome b5] (rxn52091)
- O2 + 2 H+ + (11E)-octadecenoyl-CoA + 2 Fe(II)-[cytochrome b5] <=> 2 H2O + (11E,13Z)-octadecadienoyl-CoA + 2 Fe(III)-[cytochrome b5] (rxn52206)
- O2 + 2 H+ + (11E)-octadecenoyl-CoA + 2 Fe(II)-[cytochrome b5] <=> 2 H2O + (5Z,11E)-octadecadienoyl-CoA + 2 Fe(III)-[cytochrome b5] (rxn52207)
- O2 + 2 H+ + (11E)-octadecenoyl-CoA + 2 Fe(II)-[cytochrome b5] <=> 2 H2O + (6Z,11E)-octadecadienoyl-CoA + 2 Fe(III)-[cytochrome b5] (rxn52208)
- O2 + 2 H+ + 16:2-delta9,12-CoA + 2 Fe(II)-[cytochrome b5] <=> 2 H2O + 16:3-delta9,12,15-CoA + 2 Fe(III)-[cytochrome b5] (rxn52236)
- O2 + 2 H+ + Linoleoyl-groups + 2 Fe(II)-[cytochrome b5] <=> 2 H2O + pinolenoyl-lipid + 2 Fe(III)-[cytochrome b5] (rxn52237)
- O2 + 2 H+ + Palmitoleoyl-lipid + 2 Fe(II)-[cytochrome b5] <=> 2 H2O + CPD-17413 + 2 Fe(III)-[cytochrome b5] (rxn52238)
- O2 + 2 H+ + Palmitoyl-CoA + 2 Fe(II)-[cytochrome b5] <=> 2 H2O + (14E)-hexadec-14-enoyl-CoA + 2 Fe(III)-[cytochrome b5] (rxn52239)
- O2 + 2 H+ + Palmitoyl-CoA + 2 Fe(II)-[cytochrome b5] <=> 2 H2O + (14Z)-hexadec-14-enoyl-CoA + 2 Fe(III)-[cytochrome b5] (rxn52240)
- O2 + 2 H+ + CPD-17354 + 2 Fe(II)-[cytochrome b5] <=> 2 H2O + CPD-17355 + 2 Fe(III)-[cytochrome b5] (rxn52241)
- O2 + 2 H+ + CPD-17363 + 2 Fe(II)-[cytochrome b5] <=> 2 H2O + CPD-17366 + 2 Fe(III)-[cytochrome b5] (rxn52242)
- O2 + 2 H+ + CPD-17283 + 2 Fe(II)-[cytochrome b5] <=> 2 H2O + CPD-17284 + 2 Fe(III)-[cytochrome b5] (rxn52243)
- O2 + 2 H+ + CPD-17281 + 2 Fe(II)-[cytochrome b5] <=> 2 H2O + CPD-17282 + 2 Fe(III)-[cytochrome b5] (rxn52244)
- O2 + 2 H+ + Ceramide II + 2 Fe(II)-[cytochrome b5] <=> 2 H2O + 4-Hydroxysphing-8E-enine-ceramides + 2 Fe(III)-[cytochrome b5] (rxn52245)
- O2 + 2 H+ + Ceramide II + 2 Fe(II)-[cytochrome b5] <=> 2 H2O + (4R,8Z)-4-hydroxysphing-8-enine ceramide + 2 Fe(III)-[cytochrome b5] (rxn52246)
- O2 + 2 H+ + an N-acylsphing-4-enine + 2 Fe(II)-[cytochrome b5] <=> 2 H2O + Sphinga-4E-8E-dienine-Ceramides + 2 Fe(III)-[cytochrome b5] (rxn52247)
- O2 + 2 H+ + Linoleoyl-groups + 2 Fe(II)-[cytochrome b5] <=> 2 H2O + Gamma-linolenoyl-groups + 2 Fe(III)-[cytochrome b5] (rxn52248)
- O2 + 2 H+ + Alpha-linolenoyl-groups + 2 Fe(II)-[cytochrome b5] <=> 2 H2O + CPD-17278 + 2 Fe(III)-[cytochrome b5] (rxn52249)
- O2 + 2 H+ + Oleoyl-groups + 2 Fe(II)-[cytochrome b5] <=> 2 H2O + Linoleoyl-groups + 2 Fe(III)-[cytochrome b5] (rxn52258)
- O2 + 2 H+ + 1-ACYL-2-OLEOYL-SN-GLYCERO-3-PHOSPHOCHOL + 2 Fe(II)-[cytochrome b5] <=> H2O + 1-ACYL-2-S-12-HYDROXYOLEOYL-SN-GLYCE + 2 Fe(III)-[cytochrome b5] (rxn52265)
- O2 + 2 H+ + an N-acylsphinganine + 2 Fe(II)-[cytochrome b5] <=> H2O + Ceramide II + 2 Fe(III)-[cytochrome b5] (rxn52266)
- O2 + 2 H+ + Linoleoyl-groups + 2 Fe(II)-[cytochrome b5] <=> 2 H2O + a [glycerolipid]-(9Z,11E,13E)-octadecatrienoate + 2 Fe(III)-[cytochrome b5] (rxn52267)
- O2 + 2 H+ + Alpha-linolenoyl-groups + 2 Fe(II)-[cytochrome b5] <=> 2 H2O + CPD-17410 + 2 Fe(III)-[cytochrome b5] (rxn52268)
- O2 + 2 H+ + an 11,12-saturated fatty acyl-CoA + 2 Fe(II)-[cytochrome b5] <=> 2 H2O + Delta-11-acyl-CoAs + 2 Fe(III)-[cytochrome b5] (rxn52274)
- O2 + 2 H+ + Linoleoyl-groups + 2 Fe(II)-[cytochrome b5] <=> 2 H2O + Alpha-linolenoyl-groups + 2 Fe(III)-[cytochrome b5] (rxn52276)
- O2 + 2 H+ + (8Z,11Z,14Z,17Z)-Icosatetraenoyl-CoA + 2 Fe(II)-[cytochrome b5] <=> 2 H2O + (5Z,8Z,11Z,14Z,17Z)-Icosapentaenoyl-CoA + 2 Fe(III)-[cytochrome b5] (rxn52280)
- O2 + 2 H+ + 8,11,14-Icosatrienoyl-CoA + 2 Fe(II)-[cytochrome b5] <=> 2 H2O + Arachidonyl-CoA + 2 Fe(III)-[cytochrome b5] (rxn52281)
- O2 + 2 H+ + 4-methylzymosterol + 2 Fe(II)-[cytochrome b5] <=> H2O + 4alpha-hydroxymethyl-5alpha-cholesta-8,24-dien-3beta-ol + 2 Fe(III)-[cytochrome b5] (rxn52291)
- O2 + 2 H+ + 4alpha-hydroxymethyl-5alpha-cholesta-8,24-dien-3beta-ol + 2 Fe(II)-[cytochrome b5] <=> 2 H2O + 4alpha-formyl-5alpha-cholesta-8,24-dien-3beta-ol + 2 Fe(III)-[cytochrome b5] (rxn52292)
- O2 + H+ + 4alpha-formyl-5alpha-cholesta-8,24-dien-3beta-ol + 2 Fe(II)-[cytochrome b5] <=> H2O + 4alpha-carboxy-5alpha-cholesta-8,24-dien-3beta-ol + 2 Fe(III)-[cytochrome b5] (rxn52293)
- O2 + 2 H+ + an N-(1,2-saturated acyl)sphinganine + 2 Fe(II)-[cytochrome b5] <=> H2O + an N-[(2'R)-hydroxyacyl]sphinganine + 2 Fe(III)-[cytochrome b5] (rxn52298)
- O2 + 2 H+ + an N-(1,2 saturated acyl)-(4R)-hydroxysphinganine + 2 Fe(II)-[cytochrome b5] <=> H2O + an N-(2R-hydroxyacyl)-4R-hydroxysphinganine + 2 Fe(III)-[cytochrome b5] (rxn52299)
- O2 + 2 H+ + (11Z,14Z)-Icosadienoyl-CoA + 2 Fe(II)-[cytochrome b5] <=> 2 H2O + (5Z,11Z,14Z)-icosa-5,11,14-trienoyl-CoA + 2 Fe(III)-[cytochrome b5] (rxn52300)
- O2 + 2 H+ + (11Z,14Z,17Z)-Icosatrienoyl-CoA + 2 Fe(II)-[cytochrome b5] <=> 2 H2O + (5Z,11Z,14Z,17Z)-icosa-5,11,14,17-tetraenoyl-CoA + 2 Fe(III)-[cytochrome b5] (rxn52301)
- O2 + 2 H+ + Linoleoyl-groups + 2 Fe(II)-[cytochrome b5] <=> 2 H2O + Punicoyl-Lipid + 2 Fe(III)-[cytochrome b5] (rxn52302)
- O2 + 2 H+ + Gamma-linolenoyl-groups + 2 Fe(II)-[cytochrome b5] <=> 2 H2O + CPD-17280 + 2 Fe(III)-[cytochrome b5] (rxn52303)
- O2 + 2 H+ + CPD-17278 + 2 Fe(II)-[cytochrome b5] <=> 2 H2O + CPD-17279 + 2 Fe(III)-[cytochrome b5] (rxn52304)
- O2 + 2 H+ + an N-acylsphinganine + 2 Fe(II)-[cytochrome b5] <=> 2 H2O + an N-acylsphing-4-enine + 2 Fe(III)-[cytochrome b5] (rxn52305)
- O2 + 2 H+ + Sphinga-4E-8E-dienine-Ceramides + 2 Fe(II)-[cytochrome b5] <=> 2 H2O + Sphing-4-8-10-trienine-ceramides + 2 Fe(III)-[cytochrome b5] (rxn52306)
- O2 + 2 H+ + Linoleoyl-groups + 2 Fe(II)-[cytochrome b5] <=> 2 H2O + Glycerolipid-crepenynate + 2 Fe(III)-[cytochrome b5] (rxn52307)
- O2 + 2 H+ + Lathosterol + 2 Fe(II)-[cytochrome b5] <=> 2 H2O + Provitamin D3 + 2 Fe(III)-[cytochrome b5] (rxn52308)
- O2 + 2 H+ + Episterol + 2 Fe(II)-[cytochrome b5] <=> 2 H2O + 5-Dehydroepisterol + 2 Fe(III)-[cytochrome b5] (rxn52309)
- O2 + 2 H+ + a [glycerolipid]-(11Z,14Z)-icosa-11,14-dienoate + 2 Fe(II)-[cytochrome b5] <=> 2 H2O + CPD-17283 + 2 Fe(III)-[cytochrome b5] (rxn52349)
- O2 + 2 H+ + (11Z,14Z,17Z)-icosatrienoyl-lipid + 2 Fe(II)-[cytochrome b5] <=> 2 H2O + CPD-17281 + 2 Fe(III)-[cytochrome b5] (rxn52350)
- O2 + 2 H+ + 4,4-Dimethyl-5alpha-cholesta-8-en-3beta-ol + 2 Fe(II)-[cytochrome b5] <=> H2O + 4alpha-hydroxymethyl-4beta-methyl-5alpha-cholesta-8-en-3beta-ol + 2 Fe(III)-[cytochrome b5] (rxn52353)
- O2 + 2 H+ + 4alpha-hydroxymethyl-4beta-methyl-5alpha-cholesta-8-en-3beta-ol + 2 Fe(II)-[cytochrome b5] <=> 2 H2O + 4alpha-formyl-4beta-methyl-5alpha-cholesta-8-en-3beta-ol + 2 Fe(III)-[cytochrome b5] (rxn52354)
- O2 + H+ + 4alpha-formyl-4beta-methyl-5alpha-cholesta-8-en-3beta-ol + 2 Fe(II)-[cytochrome b5] <=> H2O + 4alpha-carboxy-4beta-methyl-5alpha-cholesta-8-en-3beta-ol + 2 Fe(III)-[cytochrome b5] (rxn52355)
- O2 + 2 H+ + 4alpha-methyl-cholesta-8-enol + 2 Fe(II)-[cytochrome b5] <=> H2O + 4alpha-hydroxymethyl-5alpha-cholesta-8-en-3beta-ol + 2 Fe(III)-[cytochrome b5] (rxn52356)
- O2 + 2 H+ + 4alpha-hydroxymethyl-5alpha-cholesta-8-en-3beta-ol + 2 Fe(II)-[cytochrome b5] <=> 2 H2O + 4alpha-formyl-5alpha-cholesta-8-en-3beta-ol + 2 Fe(III)-[cytochrome b5] (rxn52357)
- O2 + H+ + 4alpha-formyl-5alpha-cholesta-8-en-3beta-ol + 2 Fe(II)-[cytochrome b5] <=> H2O + 4alpha-carboxy-5alpha-cholesta-8-en-3beta-ol + 2 Fe(III)-[cytochrome b5] (rxn52358)
- 3 O2 + 5 H+ + 4-methylzymosterol + 6 Fe(II)-[cytochrome b5] <=> 4 H2O + 4alpha-carboxy-5alpha-cholesta-8,24-dien-3beta-ol + 6 Fe(III)-[cytochrome b5] (rxn52395)
- O2 + 2 H+ + 14-Demethyllanosterol + 2 Fe(II)-[cytochrome b5] <=> H2O + 4alpha-hydroxymethyl-4beta-methyl-5alpha-cholesta-8,24-dien-3beta-ol + 2 Fe(III)-[cytochrome b5] (rxn52396)
- O2 + 2 H+ + 4alpha-hydroxymethyl-4beta-methyl-5alpha-cholesta-8,24-dien-3beta-ol + 2 Fe(II)-[cytochrome b5] <=> 2 H2O + 4alpha-formyl-4beta-methyl-5alpha-cholesta-8,24-dien-3beta-ol + 2 Fe(III)-[cytochrome b5] (rxn52397)
- O2 + H+ + 4alpha-formyl-4beta-methyl-5alpha-cholesta-8,24-dien-3beta-ol + 2 Fe(II)-[cytochrome b5] <=> H2O + 4alpha-Methylzymosterol-4-carboxylate + 2 Fe(III)-[cytochrome b5] (rxn52398)
- O2 + 2 H+ + Linoleoyl-CoA + 2 Fe(II)-[cytochrome b5] <=> 2 H2O + gamma-Linolenoyl-CoA + 2 Fe(III)-[cytochrome b5] (rxn52409)
- O2 + 2 H+ + alpha-Linolenoyl-CoA + 2 Fe(II)-[cytochrome b5] <=> 2 H2O + Stearidonoyl-CoA + 2 Fe(III)-[cytochrome b5] (rxn52410)
- O2 + 2 H+ + 5alpha-Cholesta-7,24-dien-3beta-ol + 2 Fe(II)-[cytochrome b5] <=> 2 H2O + 7-Dehydrodesmosterol + 2 Fe(III)-[cytochrome b5] (rxn52415)
- O2 + 2 H+ + Delta7-Steroids + 2 Fe(II)-[cytochrome b5] <=> 2 H2O + Delta5-Delta7-Steroids + 2 Fe(III)-[cytochrome b5] (rxn53682)
- 3 O2 + 5 H+ + 4,4-Dimethyl-5alpha-cholest-7-en-3beta-ol + 6 Fe(II)-[cytochrome b5] <=> 4 H2O + 3beta-Hydroxy-4beta-methyl-5alpha-cholest-7-ene-4alpha-carboxylate + 6 Fe(III)-[cytochrome b5] (rxn53847)
- O2 + 2 H+ + 4,4-Dimethyl-5alpha-cholest-7-en-3beta-ol + 2 Fe(II)-[cytochrome b5] <=> H2O + 4beta-Hydroxymethyl-4alpha-methyl-5alpha-cholest-7-en-3beta-ol + 2 Fe(III)-[cytochrome b5] (rxn53848)
- O2 + 2 H+ + 4beta-Hydroxymethyl-4alpha-methyl-5alpha-cholest-7-en-3beta-ol + 2 Fe(II)-[cytochrome b5] <=> 2 H2O + 3beta-Hydroxy-4beta-methyl-5alpha-cholest-7-ene-4alpha-carbaldehyde + 2 Fe(III)-[cytochrome b5] (rxn53849)
- 3 O2 + 5 H+ + 14-Demethyllanosterol + 6 Fe(II)-[cytochrome b5] <=> 4 H2O + 4alpha-Methylzymosterol-4-carboxylate + 6 Fe(III)-[cytochrome b5] (rxn53853)
- O2 + 2 H+ + an N-acyleicosasphinganine + 2 Fe(II)-[cytochrome b5] <=> H2O + N-acyl-4-hydroxyeicosasphinganine + 2 Fe(III)-[cytochrome b5] (rxn53904)
- O2 + 2 H+ + an N-acyleicosasphinganine + 2 Fe(II)-[cytochrome b5] <=> 2 H2O + an N-acyleicosasphing-4-enine + 2 Fe(III)-[cytochrome b5] (rxn53968)
- O2 + 2 H+ + a dihydroceramide + 2 Fe(II)-[cytochrome b5] <=> H2O + a phytoceramide + 2 Fe(III)-[cytochrome b5] (rxn53970)
- O2 + 2 H+ + CPD-17485 + 2 Fe(II)-[cytochrome b5] <=> 2 H2O + CPD-17486 + 2 Fe(III)-[cytochrome b5] (rxn54322)
- O2 + 2 H+ + CPD-17484 + 2 Fe(II)-[cytochrome b5] <=> 2 H2O + CPD-17483 + 2 Fe(III)-[cytochrome b5] (rxn54323)
- 3 O2 + 5 H+ + 24-Methylenecycloartanol + 6 Fe(II)-[cytochrome b5] <=> 4 H2O + 4alpha-carboxy-4beta,14alpha-dimethyl-9beta,19-cyclo-5alpha-ergost-24(241)-en-3beta-ol + 6 Fe(III)-[cytochrome b5] (rxn54558)
- O2 + 2 H+ + 24-Methylenecycloartanol + 2 Fe(II)-[cytochrome b5] <=> H2O + 4alpha-hydroxymethyl,4beta,14alpha-dimethyl-9beta,19-cyclo-5alpha-ergost-24(241)-en-3beta-ol + 2 Fe(III)-[cytochrome b5] (rxn54559)
- O2 + 2 H+ + 4alpha-hydroxymethyl,4beta,14alpha-dimethyl-9beta,19-cyclo-5alpha-ergost-24(241)-en-3beta-ol + 2 Fe(II)-[cytochrome b5] <=> 2 H2O + 4alpha-formyl,4beta,14alpha-dimethyl-9beta,19-cyclo-5alpha-ergost-24(241)-en-3beta-ol + 2 Fe(III)-[cytochrome b5] (rxn54563)
- O2 + H+ + 4alpha-formyl,4beta,14alpha-dimethyl-9beta,19-cyclo-5alpha-ergost-24(241)-en-3beta-ol + 2 Fe(II)-[cytochrome b5] <=> H2O + 4alpha-carboxy-4beta,14alpha-dimethyl-9beta,19-cyclo-5alpha-ergost-24(241)-en-3beta-ol + 2 Fe(III)-[cytochrome b5] (rxn54564)
- 3 O2 + 5 H+ + 24-Methylene lophenol + 6 Fe(II)-[cytochrome b5] <=> 4 H2O + 4alpha-carboxy-ergosta-7,24(241)-dien-3beta-ol + 6 Fe(III)-[cytochrome b5] (rxn54565)
- O2 + 2 H+ + 24-Methylene lophenol + 2 Fe(II)-[cytochrome b5] <=> H2O + 4alpha-hydroxymethyl-ergosta-7,24(241)-dien-3beta-ol + 2 Fe(III)-[cytochrome b5] (rxn54566)
- O2 + 2 H+ + 4alpha-hydroxymethyl-ergosta-7,24(241)-dien-3beta-ol + 2 Fe(II)-[cytochrome b5] <=> 2 H2O + 4alpha-formyl-ergosta-7,24(241)-dien-3beta-ol + 2 Fe(III)-[cytochrome b5] (rxn54567)
- O2 + H+ + 4alpha-formyl-ergosta-7,24(241)-dien-3beta-ol + 2 Fe(II)-[cytochrome b5] <=> H2O + 4alpha-carboxy-ergosta-7,24(241)-dien-3beta-ol + 2 Fe(III)-[cytochrome b5] (rxn54568)
- O2 + 2 H+ + Supraene + 2 Fe(II)-[cytochrome b5] <=> H2O + Squalene 2,3-oxide + 2 Fe(III)-[cytochrome b5] (rxn54574)
- 3 O2 + 5 H+ + 24-Ethylidene lophenol + 6 Fe(II)-[cytochrome b5] <=> 4 H2O + 4alpha-carboxy-stigmasta-7,24(241)-dien-3beta-ol + 6 Fe(III)-[cytochrome b5] (rxn54594)
- O2 + 2 H+ + 24-Ethylidene lophenol + 2 Fe(II)-[cytochrome b5] <=> H2O + 4alpha-hydroxymethyl-stigmasta-7,24(241)-dien-3beta-ol + 2 Fe(III)-[cytochrome b5] (rxn54595)
- O2 + 2 H+ + 4alpha-hydroxymethyl-stigmasta-7,24(241)-dien-3beta-ol + 2 Fe(II)-[cytochrome b5] <=> 2 H2O + 4alpha-formyl-stigmasta-7,24(241)-dien-3beta-ol + 2 Fe(III)-[cytochrome b5] (rxn54596)
- O2 + H+ + 4alpha-formyl-stigmasta-7,24(241)-dien-3beta-ol + 2 Fe(II)-[cytochrome b5] <=> H2O + 4alpha-carboxy-stigmasta-7,24(241)-dien-3beta-ol + 2 Fe(III)-[cytochrome b5] (rxn54597)
- 2 H+ + L-hydroxyarginine + 2 Fe(II)-[cytochrome b5] <=> H2O + L-Arginine + 2 Fe(III)-[cytochrome b5] (rxn55100)
- 2 H+ + N(omega)-hydroxy-N(delta)-methyl-L-arginine + 2 Fe(II)-[cytochrome b5] <=> H2O + N(delta)-methyl-L-arginine + 2 Fe(III)-[cytochrome b5] (rxn55112)
- O2 + 2 H+ + 1-O-octadecyl-2-(9Z-octadecenoyl)-sn-glycero-3-phosphoethanolamine + 2 Fe(II)-[cytochrome b5] <=> 2 H2O + 1-(1Z-octadecenyl)-2-(9Z-octadecenoyl)-sn-glycero-3-phosphoethanolamine + 2 Fe(III)-[cytochrome b5] (rxn55162)
- O2 + 2 H+ + a 1-O-hexadecyl-2-acyl-sn-glycero-3-phosphoethanolamine + 2 Fe(II)-[cytochrome b5] <=> 2 H2O + a 1-O-(1Z-hexadecenyl)-2-acyl-sn-glycero-3-phosphoethanolamine + 2 Fe(III)-[cytochrome b5] (rxn55163)
- O2 + 2 H+ + a 1-O-octadecyl-2-acyl-sn-glycero-3-phosphoethanolamine + 2 Fe(II)-[cytochrome b5] <=> 2 H2O + a 1-O-(1Z-octadecenyl)-2-acyl-sn-glycero-3-phosphoethanolamine + 2 Fe(III)-[cytochrome b5] (rxn55164)
- O2 + 2 H+ + a 1-O-(9Z-octadecenyl)-2-acyl-sn-glycero-3-phosphoethanolamine + 2 Fe(II)-[cytochrome b5] <=> 2 H2O + a 1-O-(1Z,9Z-octadecadienyl)-2-acyl-sn-glycero-3-phosphoethanolamine + 2 Fe(III)-[cytochrome b5] (rxn55165)
- O2 + 2 H+ + 1-O-(13-methyltetradecyl)-2-(13-methyltetradecanoyl)-sn-glycero-3-phosphoethanolamine + 2 Fe(II)-[cytochrome b5] <=> 2 H2O + 1-O-(1Z-13-methyltetradecenyl)-2-(13-methyltetradecanoyl)-sn-glycero-3-phosphoethanolamine + 2 Fe(III)-[cytochrome b5] (rxn55166)
- O2 + 2 H+ + Lophenol + 2 Fe(II)-[cytochrome b5] <=> H2O + 4alpha-hydroxymethyl-5alpha-cholest-7-en-3beta-ol + 2 Fe(III)-[cytochrome b5] (rxn55322)
- O2 + 2 H+ + 4alpha-hydroxymethyl-5alpha-cholest-7-en-3beta-ol + 2 Fe(II)-[cytochrome b5] <=> 2 H2O + 4alpha-formyl-5alpha-cholest-7-en-3beta-ol + 2 Fe(III)-[cytochrome b5] (rxn55323)
- O2 + H+ + 4alpha-formyl-5alpha-cholest-7-en-3beta-ol + 2 Fe(II)-[cytochrome b5] <=> H2O + 4alpha-carboxy-5alpha-cholest-7-en-3beta-ol + 2 Fe(III)-[cytochrome b5] (rxn55324)
- 3 O2 + 5 H+ + Lophenol + 6 Fe(II)-[cytochrome b5] <=> 4 H2O + 4alpha-carboxy-5alpha-cholest-7-en-3beta-ol + 6 Fe(III)-[cytochrome b5] (rxn55325)
- 3 O2 + 5 H+ + 4,4-Dimethyl-5alpha-cholesta-8-en-3beta-ol + 6 Fe(II)-[cytochrome b5] <=> 4 H2O + 4alpha-carboxy-4beta-methyl-5alpha-cholesta-8-en-3beta-ol + 6 Fe(III)-[cytochrome b5] (rxn55327)
- 3 O2 + 5 H+ + 4alpha-methyl-cholesta-8-enol + 6 Fe(II)-[cytochrome b5] <=> 4 H2O + 4alpha-carboxy-5alpha-cholesta-8-en-3beta-ol + 6 Fe(III)-[cytochrome b5] (rxn55328)
- O2 + 2 H+ + 1alpha,25-dihydroxy-2beta-(3-hydroxypropoxy)-cholecalciferol + 2 Fe(II)-[cytochrome b5] <=> H2O + 1alpha,25-dihydroxy-2beta-(1,3-dihydroxypropoxy)-cholecalciferol + 2 Fe(III)-[cytochrome b5] (rxn55338)
- O2 + 2 H+ + (7Z,10Z,13Z,16Z)-Docosatetraenoyl-CoA + 2 Fe(II)-[cytochrome b5] <=> 2 H2O + (4Z,7Z,10Z,13Z,16Z)-Docosapentaenoyl-CoA + 2 Fe(III)-[cytochrome b5] (rxn55507)
- O2 + 2 H+ + (7Z,10Z,13Z,16Z,19Z)-Docosapentaenoyl-CoA + 2 Fe(II)-[cytochrome b5] <=> 2 H2O + (4Z,7Z,10Z,13Z,16Z,19Z)-Docosahexaenoyl-CoA + 2 Fe(III)-[cytochrome b5] (rxn55508)
- O2 + 2 H+ + an N-acylsphing-4-enine + 2 Fe(II)-[cytochrome b5] <=> 2 H2O + an N-acyl-sphinga-4E,14Z-dienine + 2 Fe(III)-[cytochrome b5] (rxn55564)
- O2 + 2 H+ + N-(hexanoyl)sphing-4-enine + 2 Fe(II)-[cytochrome b5] <=> 2 H2O + N-hexanoyl-sphinga-4E,14Z-dienine + 2 Fe(III)-[cytochrome b5] (rxn55567)
- O2 + 2 H+ + an N-(1,2 saturated very-long-chain fatty acyl)-(R)-4-hydroxysphingoid base + 2 Fe(II)-[cytochrome b5] <=> H2O + an N-(2R-hydroxy-very-long-chain fatty acyl)-(R)-4-hydroxysphingoid base + 2 Fe(III)-[cytochrome b5] (rxn55708)
- O2 + 2 H+ + Linoleoyl-CoA + 2 Fe(II)-[cytochrome b5] <=> 2 H2O + alpha-Linolenoyl-CoA + 2 Fe(III)-[cytochrome b5] (rxn56005)
- O2 + 2 H+ + 1-ACYL-2-OLEOYL-SN-GLYCERO-3-PHOSPHOCHOL + 2 Fe(II)-[cytochrome b5] <=> 2 H2O + 1-Acyl-2-linoleoyl-sn-glycero-3-phosphocholine + 2 Fe(III)-[cytochrome b5] (rxn56090)
- O2 + 2 H+ + 1-Acyl-2-linoleoyl-sn-glycero-3-phosphocholine + 2 Fe(II)-[cytochrome b5] <=> 2 H2O + 1-acyl-2-(9Z,12Z,15Z-octadecatrienoyl)-sn-glycero-3-phosphocholine + 2 Fe(III)-[cytochrome b5] (rxn56099)
- O2 + 2 H+ + 1-(9Z,12Z-octadecadienoyl)-2-acyl-sn-glycero-3-phosphocholine + 2 Fe(II)-[cytochrome b5] <=> 2 H2O + 1-(9Z,12Z,15Z-octadecatrienoyl)-2-acyl-sn-glycero-3-phosphocholine + 2 Fe(III)-[cytochrome b5] (rxn56100)
- O2 + 2 H+ + CPD-17404 + 2 Fe(II)-[cytochrome b5] <=> 2 H2O + a (8Z,11Z)-eicosadienoyl-containing glycerolipid + 2 Fe(III)-[cytochrome b5] (rxn56369)
Consumed in:
- H2O + N-(2,3-dihydroxyhexacosanoyl)-(4S)-hydroxysphinganine + 2 Fe(III)-[cytochrome b5] <=> O2 + 2 H+ + N-(2-hydroxyhexacosanyl)-(4R)-hydroxysphinganine + 2 Fe(II)-[cytochrome b5] (rxn50221)
- NADH + 2 Fe(III)-[cytochrome b5] <=> NAD + H+ + 2 Fe(II)-[cytochrome b5] (rxn52327)
- NADPH + 2 Fe(III)-[cytochrome b5] <=> NADP + H+ + 2 Fe(II)-[cytochrome b5] (rxn55718)